Organism: Escherichia coli K-12 MG1655
Location: Cell inner membrane; Multi-pass membrane protein
General function: Involved in transporter activity
Specific function: Involved in the bidirectional transport of formate

## Metabolites
Formic acid; Hydrogen ion

## Gene Ontology
Component: cell part; membrane
Function: transporter activity
Process: establishment of localization; transport

## References
PMID 9278503, PMID 15919996, PMID 16738553, PMID 8905232, PMID 2651404, PMID 8022272

Protein: Probable formate transporter 1 (focA, b0904, UniProt P0AC23); also called Formate channel 1